EC 2.4.1.249: delphinidin 3',5'-O-glucosyltransferase

Other names: UDP-glucose:anthocyanin 3',5'-O-glucosyltransferase
Class: Transferases (EC 2.-.-.-) > Glycosyltransferases (EC 2.4.-.-) > Hexosyltransferases (EC 2.4.1.-)
Reaction catalysed:
- delphinidin 3-O-(6''-O-malonyl)-beta-D-glucoside + 2 UDP-alpha-D-glucose = ternatin C5 + 2 UDP + 2 H(+)
Rhea reactions: delphinidin 3-O-(6''-O-malonyl)-beta-D-glucoside + 2 UDP-alpha-D-glucose = ternatin C5 + 2 UDP + 2 H(+) (RHEA:32355)
Comments:
- Ternatins are a group of polyacetylated delphinidin glucosides that confer blue color to the petals of butterfly pea (Clitoria ternatea).
- This enzyme catalyzes two reactions in the biosynthesis of ternatin C5: the conversion of delphinidin 3-O-(6''-O-malonyl)-beta-D-glucoside to delphinidin 3-O-(6''-O-malonyl)-beta-D-glucoside-3'-O-beta-D-glucoside, followed by the conversion of the later to ternatin C5, by transferring two glucosyl groups in a stepwise manner.
